Reaction: H2O + Cholesterol-5alpha,6beta-epoxide <-> 3beta,5alpha,6beta-Cholestanetriol (SABIO-RK)